A KEGG ortholog group

Pathways:
Herpes simplex virus 1 infection (map05168)

This ortholog is zinc finger CCCH-type antiviral protein 1.
KEGG ortholog K28004
Symbol: ZC3HAV1

Genes in model organisms:
Homo sapiens (human): ZC3HAV1
Mus musculus (house mouse): Zc3hav1
Rattus norvegicus (rat): Zc3hav1
